# D-Glyceraldehyde 3-phosphate + Pyruvate <=> 5-(2-Hydroxyethyl)-4-methylthiazole
KEGG reaction R02721

## Equation
D-Glyceraldehyde 3-phosphate + Pyruvate <=> 5-(2-Hydroxyethyl)-4-methylthiazole

## Compounds
Pyruvate (C00022, C3H4O3)
D-Glyceraldehyde 3-phosphate (C00118, C3H7O6P)
5-(2-Hydroxyethyl)-4-methylthiazole (C04294, C6H9NOS)

## Comment
unclear reaction
